Fluorouracil (part 2 of 8)
Homo sapiens, Comparative Toxicogenomics Database, MeSH D005472

- rebamipide inhibits the reaction [Fluorouracil results in decreased expression of BCL2 protein] (PMID 29054700)
- [SM-1 compound co-treated with Fluorouracil] results in decreased expression of BCL2 mRNA (PMID 28599477)
- [SM-1 compound co-treated with Fluorouracil] results in decreased expression of BCL2 protein (PMID 28599477)
- SM-1 compound promotes the reaction [Fluorouracil results in decreased expression of BCL2 mRNA] (PMID 28599477)
- [wogonin co-treated with Fluorouracil] results in decreased expression of BCL2 protein (PMID 20570612)
- 3-methyladenine inhibits the reaction [Fluorouracil results in increased expression of BCL2L1 protein] (PMID 19116755)
- BAY 11-7085 inhibits the reaction [[Fluorouracil co-treated with RNF34 protein] results in increased expression of BCL2L1 mRNA] (PMID 16407826)
- BCL2L1 protein affects the susceptibility to Fluorouracil (PMID 15767554, 16875599, 17033717)
- BCL2L1 protein inhibits the reaction [BID protein results in increased susceptibility to Fluorouracil] (PMID 15289866)
- BCL2L1 protein results in decreased susceptibility to Fluorouracil (PMID 17439414)
- Fluorouracil affects the reaction [rebamipide results in increased expression of BCL2L1 protein] (PMID 29054700)
- [Fluorouracil co-treated with IFNA1 protein] results in decreased expression of BCL2L1 mRNA (PMID 17045692)
- [Fluorouracil co-treated with RNF34 protein] results in increased expression of BCL2L1 mRNA (PMID 16407826)
- [Fluorouracil co-treated with RNF34 protein] results in increased expression of BCL2L1 protein (PMID 16596200)
- Gemcitabine inhibits the reaction [Fluorouracil affects the expression of BCL2L1 mRNA] (PMID 16929163)
- Gemcitabine inhibits the reaction [Fluorouracil affects the expression of BCL2L1 protein] (PMID 16929163)
- IFNA1 promotes the reaction [Fluorouracil results in decreased expression of BCL2L1 mRNA] (PMID 21474236)
- rebamipide inhibits the reaction [Fluorouracil results in decreased expression of BCL2L1 protein] (PMID 29054700)
- Fluorouracil affects the reaction [rebamipide results in decreased expression of BCL2L11 protein] (PMID 29054700)
- rebamipide inhibits the reaction [Fluorouracil results in increased expression of BCL2L11 protein] (PMID 29054700)
- [Docosahexaenoic Acids co-treated with Fluorouracil] results in decreased expression of BCL2L12 mRNA (PMID 19015929)
- TP53 protein affects the reaction [Fluorouracil results in increased expression of BDKRB2 mRNA] (PMID 15016801)
- BEAN1 protein affects the susceptibility to Fluorouracil (PMID 15352031)
- BECN1 mRNA affects the susceptibility to [Paclitaxel co-treated with Fluorouracil co-treated with Doxorubicin co-treated with Cyclophosphamide] (PMID 16896004)
- BHLHE41 protein affects the susceptibility to Fluorouracil (PMID 16217747)
- BID protein mutant form results in decreased susceptibility to Fluorouracil (PMID 15095271)
- BID protein results in increased susceptibility to Fluorouracil (PMID 15289866)
- [Fluorouracil co-treated with Irinotecan co-treated with Vorinostat] results in increased cleavage of BID protein (PMID 15754201)
- Fluorouracil results in increased cleavage of and results in increased activity of BID protein (PMID 21474236)
- IFNA1 promotes the reaction [Fluorouracil results in increased cleavage of and results in increased activity of BID protein] (PMID 21474236)
- BIRC5 affects the susceptibility to Fluorouracil (PMID 15067352)
- BIRC5 protein affects the susceptibility to Fluorouracil (PMID 16217747, 18714155)
- BIRC5 protein results in decreased susceptibility to Fluorouracil (PMID 15685548)
- BIRC5 results in decreased susceptibility to Fluorouracil (PMID 16546719, 19618606)
- [Fluorouracil co-treated with RNF34 protein] results in increased expression of BIRC5 protein (PMID 16596200)
- Gemcitabine inhibits the reaction [Fluorouracil results in decreased expression of BIRC5 mRNA] (PMID 16929163)
- Gemcitabine inhibits the reaction [Fluorouracil results in decreased expression of BIRC5 protein] (PMID 16929163)
- [SM-1 compound co-treated with Fluorouracil] results in decreased expression of BIRC5 mRNA (PMID 28599477)
- SM-1 compound inhibits the reaction [Fluorouracil results in increased expression of BIRC5 mRNA] (PMID 28599477)
- SM-1 compound promotes the reaction [Fluorouracil results in decreased expression of BIRC5 protein] (PMID 28599477)
- BIRC6 protein affects the susceptibility to Fluorouracil (PMID 18239605)
- BIRC6 results in decreased susceptibility to Fluorouracil (PMID 21542283)
- BIRC7 protein results in decreased susceptibility to Fluorouracil (PMID 17437058)
- BLVRB protein affects the susceptibility to Fluorouracil (PMID 16217747)
- BNIP3 affects the susceptibility to Fluorouracil (PMID 15067352)
- TP53 protein affects the reaction [Fluorouracil results in decreased expression of BNIP3 mRNA] (PMID 15016801)
- BNIP3L affects the susceptibility to Fluorouracil (PMID 15067352)
- BOLL mRNA results in increased susceptibility to [Leucovorin co-treated with Fluorouracil co-treated with Irinotecan] (PMID 17327601)
- TP53 protein affects the reaction [Fluorouracil results in decreased expression of BOP1 mRNA] (PMID 15016801)
- TP53 protein inhibits the reaction [Fluorouracil results in decreased expression of BRCA1 mRNA] (PMID 17982676)
- TP53 protein affects the reaction [Fluorouracil results in increased expression of BTG2 mRNA] (PMID 15016801)
- TP53 protein promotes the reaction [Fluorouracil results in increased expression of BTG2 mRNA] (PMID 17982676)
- BTG3 mRNA affects the susceptibility to [Paclitaxel co-treated with Fluorouracil co-treated with Doxorubicin co-treated with Cyclophosphamide] (PMID 16896004)
- BUB3 protein affects the susceptibility to Fluorouracil (PMID 15548681)
- C11ORF24 protein affects the susceptibility to Fluorouracil (PMID 16217747)
- CA12 mRNA affects the susceptibility to [Paclitaxel co-treated with Fluorouracil co-treated with Doxorubicin co-treated with Cyclophosphamide] (PMID 16896004)
- TP53 protein affects the reaction [Fluorouracil results in decreased expression of CA14 mRNA] (PMID 15016801)
- CABYR protein affects the susceptibility to Fluorouracil (PMID 16217747)
- TP53 protein affects the reaction [Fluorouracil results in decreased expression of CAD mRNA] (PMID 15016801)
- CALB2 protein results in increased susceptibility to Fluorouracil (PMID 16510598)
- CANX results in decreased susceptibility to [Fluorouracil co-treated with Capecitabine] (PMID 18678097)
- TP53 protein affects the reaction [Fluorouracil results in decreased expression of CANX mRNA] (PMID 15016801)
- CAP2 protein affects the susceptibility to Fluorouracil (PMID 16217747)
- [10-hydroxycamptothecin co-treated with Fluorouracil co-treated with Leucovorin] results in increased activity of CASP3 protein (PMID 12934351)
- 3-methyladenine promotes the reaction [Fluorouracil results in increased cleavage of and results in increased activity of CASP3 protein] (PMID 19116755)
- Apigenin promotes the reaction [Fluorouracil results in increased activity of CASP3 protein] (PMID 19885610)
- benzyloxycarbonyl-valyl-alanyl-aspartic acid analog inhibits the reaction [[Fluorouracil co-treated with olaparib] results in increased cleavage of CASP3 protein] (PMID 26544897)
- CA 074 methyl ester inhibits the reaction [Fluorouracil results in increased cleavage of CASP3 protein] (PMID 19816940)
- CASP8 affects the reaction [Fluorouracil promotes the reaction [andrographolide results in increased activity of CASP3 protein]] (PMID 19097688)
- Celecoxib inhibits the reaction [Fluorouracil results in increased expression of CASP3 protein] (PMID 17461495)
- chan-yu-bao-yuan-tang promotes the reaction [Fluorouracil results in increased cleavage of and results in increased expression of CASP3 protein] (PMID 21461573)
- [[Chlorpyrifos co-treated with decamethrin co-treated with polymarcine co-treated with Glyphosate] results in decreased susceptibility to Fluorouracil] which results in decreased expression of CASP3 mRNA (PMID 32800223)
- [[Chlorpyrifos co-treated with decamethrin co-treated with polymarcine co-treated with Glyphosate] results in decreased susceptibility to Fluorouracil] which results in decreased expression of CASP3 protein (PMID 32800223)
- [Doxorubicin co-treated with Paclitaxel co-treated with Fluorouracil] results in increased activity of CASP3 protein (PMID 16168113)
- FAS protein affects the reaction [Fluorouracil results in increased activity of CASP3 protein] (PMID 17056233)
- [Fluorouracil co-treated with aloe emodin] affects the expression of CASP3 (PMID 19928967)
- [Fluorouracil co-treated with Cisplatin] results in increased activity of CASP3 protein (PMID 16803524)
- [Fluorouracil co-treated with Cisplatin] results in increased expression of CASP3 protein (PMID 16803524)
- [Fluorouracil co-treated with IFNB1 protein] results in increased activity of CASP3 protein (PMID 18608205)
- [Fluorouracil co-treated with olaparib] results in increased cleavage of CASP3 protein (PMID 26544897)
- [Fluorouracil co-treated with TNFSF10 protein] results in increased cleavage of and results in increased activity of CASP3 protein (PMID 15120327)
- Fluorouracil promotes the reaction [aloe emodin results in increased expression of CASP3 protein modified form] (PMID 19928967)
- Fluorouracil promotes the reaction [andrographolide results in increased activity of CASP3 protein] (PMID 19097688)
- Fluorouracil promotes the reaction [chan-yu-bao-yuan-tang results in increased cleavage of and results in increased expression of CASP3 protein] (PMID 21461573)
- Fluorouracil promotes the reaction [gambogic acid results in decreased expression of CASP3 mRNA] (PMID 19084572)
- Fluorouracil promotes the reaction [Sirolimus results in increased expression of CASP3 mRNA] (PMID 19764996)
- Fluorouracil promotes the reaction [temsirolimus results in increased expression of CASP3 mRNA] (PMID 19764996)
- Fluorouracil promotes the reaction [TNFSF10 protein results in increased cleavage of and results in increased activity of CASP3 protein] (PMID 20876774)
- Fluorouracil results in increased activity of and results in increased cleavage of CASP3 protein (PMID 17399942)
- Fluorouracil results in increased cleavage of and results in increased activity of CASP3 protein (PMID 15282376, 19116755, 19816940)
- Fluorouracil results in increased cleavage of and results in increased expression of CASP3 protein (PMID 21461573)
- HK2 protein affects the reaction [Fluorouracil results in increased activity of CASP3 protein] (PMID 18772588)
- IFI6 protein inhibits the reaction [Fluorouracil results in increased activity of CASP3 protein] (PMID 15685448)
- IFNA1 protein promotes the reaction [Fluorouracil results in increased activity of CASP3 protein] (PMID 17016659)
- PTGS2 protein inhibits the reaction [Fluorouracil results in increased activity of CASP3 protein] (PMID 12414664)
- Resveratrol inhibits the reaction [Fluorouracil results in decreased cleavage of CASP3 protein] (PMID 26310874)
- RNF34 protein inhibits the reaction [Fluorouracil results in increased activity of CASP3 protein] (PMID 16080519, 16407826)
- [S100A11 mutant form results in increased susceptibility to Fluorouracil] which results in increased activity of CASP3 protein (PMID 25940438)
- Sirolimus promotes the reaction [Fluorouracil results in increased expression of CASP3 mRNA] (PMID 19764996)
- [SM-1 compound co-treated with Fluorouracil] results in increased cleavage of CASP3 protein (PMID 28599477)
- temsirolimus promotes the reaction [Fluorouracil results in increased expression of CASP3 mRNA] (PMID 19764996)
- TNFRSF10B mutant form inhibits the reaction [Fluorouracil results in increased cleavage of CASP3 protein] (PMID 26544897)
- [wogonin co-treated with Fluorouracil] results in increased activity of CASP3 protein (PMID 20570612)
- CASP4 protein affects the susceptibility to Fluorouracil (PMID 15352031, 16217747)
- Fluorouracil results in increased cleavage of and results in increased activity of CASP6 protein (PMID 18497562)
- Resveratrol affects the reaction [Fluorouracil results in increased activity of CASP6 protein] (PMID 18497562)
- TP53 affects the reaction [Resveratrol affects the reaction [Fluorouracil results in increased activity of CASP6 protein]] (PMID 18497562)
- [Doxorubicin co-treated with Paclitaxel co-treated with Fluorouracil] results in increased activity of CASP7 protein (PMID 16168113)
- benzyloxycarbonyl-valyl-alanyl-aspartic acid analog inhibits the reaction [[Fluorouracil co-treated with olaparib] results in increased cleavage of CASP8 protein] (PMID 26544897)
- Cadmium Chloride affects the reaction [Fluorouracil results in decreased expression of CASP8 mRNA] (PMID 23941782)
- [Cadmium Chloride co-treated with Fluorouracil] affects the expression of CASP8 protein (PMID 23941782)
- CASP8 affects the reaction [Fluorouracil promotes the reaction [andrographolide results in increased activity of CASP9 protein]] (PMID 19097688)
- CASP8 results in increased susceptibility to [andrographolide co-treated with Fluorouracil] (PMID 19097688)
- [Doxorubicin co-treated with Paclitaxel co-treated with Fluorouracil] results in increased activity of CASP8 protein (PMID 16168113)
- FAS protein affects the reaction [Fluorouracil results in increased activity of CASP8 protein] (PMID 17056233)
- Fluorouracil affects the reaction [Cadmium Chloride results in decreased expression of CASP8 mRNA] (PMID 23941782)
- [Fluorouracil co-treated with aloe emodin] affects the expression of CASP8 (PMID 19928967)
- [Fluorouracil co-treated with Cisplatin] results in increased activity of CASP8 protein (PMID 16803524)
- [Fluorouracil co-treated with Cisplatin] results in increased expression of CASP8 protein (PMID 16803524)
- [Fluorouracil co-treated with olaparib] results in increased cleavage of CASP8 protein (PMID 26544897)
- Fluorouracil promotes the reaction [aloe emodin results in increased expression of CASP8 protein modified form] (PMID 19928967)
- Fluorouracil promotes the reaction [andrographolide results in increased activity of CASP8 protein] (PMID 19097688)
- Fluorouracil promotes the reaction [TNFSF10 protein results in increased cleavage of and results in increased activity of CASP8 protein] (PMID 20876774)
- IFNA1 promotes the reaction [Fluorouracil results in increased expression of CASP8 protein] (PMID 21474236)
- IFNA1 protein promotes the reaction [Fluorouracil results in increased activity of CASP8 protein] (PMID 17016659)
- isoleucyl-glutamyl-threonyl-aspartic acid fluoromethyl ketone inhibits the reaction [Fluorouracil results in increased activity of CASP8 protein] (PMID 14607657)
- TP53 protein promotes the reaction [Fluorouracil results in increased expression of CASP8 mRNA] (PMID 17637740)
- TP53 protein promotes the reaction [Fluorouracil results in increased expression of CASP8 protein] (PMID 17637740)
- Cadmium Chloride promotes the reaction [Fluorouracil results in decreased expression of CASP9 mRNA] (PMID 23941782)
- [Docosahexaenoic Acids co-treated with Fluorouracil] results in decreased expression of CASP9 mRNA (PMID 19015929)
- FAS protein affects the reaction [Fluorouracil results in increased activity of CASP9 protein] (PMID 17056233)
- [Fluorouracil co-treated with aloe emodin] affects the expression of CASP9 (PMID 19928967)
- [Fluorouracil co-treated with Cisplatin] results in increased activity of CASP9 protein (PMID 16803524)
- [Fluorouracil co-treated with Cisplatin] results in increased expression of CASP9 protein (PMID 16803524)
- Fluorouracil inhibits the reaction [Cadmium Chloride results in increased expression of CASP9 mRNA] (PMID 23941782)
- Fluorouracil promotes the reaction [aloe emodin results in increased expression of CASP9 protein modified form] (PMID 19928967)
- Fluorouracil promotes the reaction [andrographolide results in increased activity of CASP9 protein] (PMID 19097688)
- Fluorouracil promotes the reaction [Arsenic Trioxide results in decreased expression of CASP9 protein] (PMID 22963400)
- Fluorouracil promotes the reaction [[Doxorubicin co-treated with Paclitaxel] results in increased activity of CASP9 protein] (PMID 16168113)
- Fluorouracil results in increased cleavage of and results in increased activity of CASP9 protein (PMID 15546879)
- IFNA1 protein promotes the reaction [Fluorouracil results in increased activity of CASP9 protein] (PMID 17016659)
- N(1),N(11)-diethylnorspermine promotes the reaction [Fluorouracil results in increased cleavage of and results in increased activity of CASP9 protein] (PMID 15546879)
- PTGS2 protein inhibits the reaction [Fluorouracil results in increased activity of CASP9 protein] (PMID 12414664)
- RNF34 protein inhibits the reaction [Fluorouracil results in increased activity of CASP9 protein] (PMID 16407826)
- TP53 protein inhibits the reaction [Fluorouracil results in increased cleavage of and results in increased activity of CASP9 protein] (PMID 15546879)
- TP53 protein inhibits the reaction [N(1),N(11)-diethylnorspermine promotes the reaction [Fluorouracil results in increased cleavage of and results in increased activity of CASP9 protein]] (PMID 15546879)
- [Fluorouracil co-treated with Arsenic Trioxide] results in decreased activity of CAT protein (PMID 33634982)
- CAV1 protein affects the susceptibility to Fluorouracil (PMID 15352031)
- TP53 protein affects the reaction [Fluorouracil results in decreased expression of CBS mRNA] (PMID 15016801)
- CBX1 protein affects the susceptibility to Fluorouracil (PMID 16217747)
- CCAT2 results in decreased susceptibility to Fluorouracil (PMID 35968984)
- CCN1 affects the susceptibility to Fluorouracil (PMID 15067352)
- Cadmium Chloride affects the reaction [Fluorouracil affects the expression of CCNA1 mRNA] (PMID 23941782)
- [Cadmium Chloride co-treated with Fluorouracil] affects the expression of CCNA1 protein (PMID 23941782)
- Fluorouracil affects the reaction [Cadmium Chloride affects the expression of CCNA1 mRNA] (PMID 23941782)
- CCNA2 protein affects the susceptibility to Fluorouracil (PMID 15548681, 18383818)
- N(1),N(11)-diethylnorspermine promotes the reaction [Fluorouracil results in decreased expression of CCNA2 protein] (PMID 15546879)
- TP53 protein inhibits the reaction [Fluorouracil results in decreased expression of CCNA2 protein] (PMID 15546879)
- TP53 protein inhibits the reaction [N(1),N(11)-diethylnorspermine promotes the reaction [Fluorouracil results in decreased expression of CCNA2 protein]] (PMID 15546879)
- N(1),N(11)-diethylnorspermine promotes the reaction [Fluorouracil results in decreased expression of CCNB1 protein] (PMID 15546879)
- TP53 protein affects the reaction [Fluorouracil results in decreased expression of CCNB1 mRNA] (PMID 15016801)
- TP53 protein inhibits the reaction [Fluorouracil results in decreased expression of CCNB1 mRNA] (PMID 17982676)
- TP53 protein inhibits the reaction [Fluorouracil results in decreased expression of CCNB1 protein] (PMID 15546879)
- TP53 protein inhibits the reaction [N(1),N(11)-diethylnorspermine promotes the reaction [Fluorouracil results in decreased expression of CCNB1 protein]] (PMID 15546879)
- TP53 protein affects the reaction [Fluorouracil results in decreased expression of CCNB2 mRNA] (PMID 15016801)
- [allose co-treated with Fluorouracil] results in decreased expression of CCND1 protein (PMID 18930000)
- Cadmium Chloride affects the reaction [Fluorouracil affects the expression of CCND1 mRNA] (PMID 23941782)
- [Cadmium Chloride co-treated with Fluorouracil] affects the expression of CCND1 protein (PMID 23941782)
- CCND1 protein affects the susceptibility to Fluorouracil (PMID 15352031)
- Fluorouracil affects the reaction [Cadmium Chloride affects the expression of CCND1 mRNA] (PMID 23941782)
- [Fluorouracil co-treated with gamma-Tocopherol] results in decreased expression of CCND1 mRNA (PMID 31587439)
- Fluorouracil promotes the reaction [allose results in decreased expression of CCND1 mRNA] (PMID 18930000)
- TP53 protein inhibits the reaction [Fluorouracil results in decreased expression of CCND1 protein] (PMID 17982676)
- CCND2 protein affects the susceptibility to Fluorouracil (PMID 15352031)
- TP53 protein affects the reaction [Fluorouracil results in decreased expression of CCND2 mRNA] (PMID 15016801)
- CCND3 affects the susceptibility to Fluorouracil (PMID 15067352)
- CCND3 protein affects the susceptibility to Fluorouracil (PMID 15548681, 18383818)
- [Fluorouracil co-treated with gamma-Tocopherol] results in decreased expression of CCNE1 mRNA (PMID 31587439)
- [Leucovorin co-treated with Fluorouracil] results in increased expression of CCNE1 mRNA (PMID 15342418)
- CCNE2 affects the susceptibility to Fluorouracil (PMID 15067352)
- CCNF affects the susceptibility to Fluorouracil (PMID 15067352)
- CCNG1 protein affects the susceptibility to Fluorouracil (PMID 16217747)
- TP53 protein promotes the reaction [Fluorouracil results in increased expression of CCNG1 mRNA] (PMID 17982676)
- CCNG2 affects the susceptibility to Fluorouracil (PMID 15067352)
- CD109 protein affects the susceptibility to Fluorouracil (PMID 37661780)
- CD40 results in decreased susceptibility to Fluorouracil (PMID 20188757)
- Fluorouracil inhibits the reaction [[CD40LG protein co-treated with CD40 protein] inhibits the reaction [EIF4E protein binds to EIF4EBP1 protein]] (PMID 15611226)
- TP53 protein affects the reaction [Fluorouracil results in decreased expression of CD52 mRNA] (PMID 15016801)
- TP53 protein affects the reaction [Fluorouracil results in decreased expression of CD8A mRNA] (PMID 15016801)
- CD8B protein affects the susceptibility to Fluorouracil (PMID 15352031)
- TP53 protein affects the reaction [Fluorouracil results in decreased expression of CDC20 mRNA] (PMID 15016801)
- CDC25C protein affects the susceptibility to Fluorouracil (PMID 15548681)
- CDC34 protein affects the susceptibility to Fluorouracil (PMID 16217747)
- CDC42EP1 protein affects the susceptibility to Fluorouracil (PMID 16217747)
- [Leucovorin co-treated with Fluorouracil] results in increased expression of CDC45 mRNA (PMID 15342418)
- [Leucovorin co-treated with Fluorouracil] results in increased expression of CDC6 mRNA (PMID 15342418)
- CDH1 protein affects the susceptibility to Fluorouracil (PMID 15352031)
- Resveratrol inhibits the reaction [Fluorouracil results in decreased expression of CDH1 protein] (PMID 26310874)
- Fluorouracil inhibits the reaction [[ETV2 protein co-treated with GATA2 protein] results in decreased expression of CDH5 mRNA] (PMID 31404653)
- Fluorouracil inhibits the reaction [[ETV2 protein co-treated with GATA2 protein] results in decreased expression of CDH5 protein] (PMID 31404653)
- [Leucovorin co-treated with Fluorouracil] results in increased expression of CDK1 mRNA (PMID 15342418)
- CDK2 protein affects the susceptibility to Fluorouracil (PMID 15548681, 18383818)
- CDK2 protein modified form affects the susceptibility to Fluorouracil (PMID 18383818)
- [Leucovorin co-treated with Fluorouracil] results in increased expression of CDK2 mRNA (PMID 15342418)
- CDKN1A affects the susceptibility to Fluorouracil (PMID 15067352)
- CDKN1A protein affects the reaction [Fluorouracil promotes the reaction [E2F4 protein binds to UBE2C promoter]] (PMID 27129209)
- CDKN1A protein affects the reaction [Fluorouracil results in decreased expression of UBE2C protein] (PMID 27129209)
- CDKN1A protein affects the susceptibility to Fluorouracil (PMID 15331170)
- CDKN1A protein results in decreased susceptibility to Fluorouracil (PMID 16686938)
- CDKN1A protein results in increased susceptibility to Fluorouracil (PMID 15375580)
- [Fluorouracil co-treated with Genistein] results in increased expression of CDKN1A mRNA (PMID 15896711)
- [Fluorouracil co-treated with Irinotecan co-treated with Vorinostat] results in increased expression of CDKN1A protein (PMID 15754201)
- [Fluorouracil co-treated with Plant Extracts] results in increased expression of CDKN1A protein (PMID 18834353)
- Fluorouracil promotes the reaction [[Doxorubicin co-treated with Paclitaxel] results in increased expression of CDKN1A protein] (PMID 16168113)
- Fluorouracil promotes the reaction [N(1),N(11)-diethylnorspermine results in increased expression of CDKN1A protein] (PMID 15546879)
- Fluorouracil promotes the reaction [Sirolimus results in increased expression of CDKN1A mRNA] (PMID 19764996)
- Fluorouracil promotes the reaction [temsirolimus results in increased expression of CDKN1A mRNA] (PMID 19764996)
- Fluorouracil promotes the reaction [[TP53 protein binds to SP1 protein] which binds to CDKN1A promoter] (PMID 15489892)
- [Leucovorin co-treated with Fluorouracil] results in increased expression of CDKN1A mRNA (PMID 15342418)
- mithramycin A inhibits the reaction [Fluorouracil results in increased expression of CDKN1A protein] (PMID 15489892)
- Pravastatin inhibits the reaction [Fluorouracil results in decreased degradation of CDKN1A protein] (PMID 15625077)
- Simvastatin inhibits the reaction [Fluorouracil results in decreased degradation of CDKN1A protein] (PMID 15625077)
- Sirolimus promotes the reaction [Fluorouracil results in increased expression of CDKN1A mRNA] (PMID 19764996)
- temsirolimus promotes the reaction [Fluorouracil results in increased expression of CDKN1A mRNA] (PMID 19764996)
- TP53 protein affects the reaction [Fluorouracil results in increased expression of CDKN1A mRNA] (PMID 15016801)
- TP53 protein promotes the reaction [Fluorouracil promotes the reaction [N(1),N(11)-diethylnorspermine results in increased expression of CDKN1A protein]] (PMID 15546879)
- TP53 protein promotes the reaction [Fluorouracil results in increased expression of CDKN1A mRNA] (PMID 16557594)
- TP53 protein promotes the reaction [Fluorouracil results in increased expression of CDKN1A protein] (PMID 15546879, 17699798, 17982676)
- CDKN1B protein affects the susceptibility to Fluorouracil (PMID 17217824)
- CDKN1C affects the susceptibility to Fluorouracil (PMID 15067352)
- CDKN2AIP protein affects the susceptibility to Fluorouracil (PMID 16217747)
- TP53 protein affects the reaction [Fluorouracil results in decreased expression of CDKN3 mRNA] (PMID 15016801)
- CENPQ protein affects the susceptibility to Fluorouracil (PMID 15331170)
- CENPU protein affects the susceptibility to Fluorouracil (PMID 15548681)
- CENPX protein affects the susceptibility to Fluorouracil (PMID 16217747)
- Fluorouracil promotes the reaction [TP53 protein binds to CES2 intron] (PMID 16963839)
- TP53 protein affects the reaction [Fluorouracil results in increased expression of CES2 mRNA] (PMID 16963839)
- CFLAR protein affects the susceptibility to Fluorouracil (PMID 15548681, 16217747, 16373718)
- CFLAR protein alternative form inhibits the reaction [Fluorouracil results in increased activity of TNFSF10 protein] (PMID 16373718)
- CFLAR protein inhibits the reaction [Fluorouracil results in increased susceptibility to TNFSF10 protein] (PMID 20876774)
- [Fluorouracil co-treated with IFNA1 protein] results in decreased expression of CFLAR protein (PMID 17045692)
- [Fluorouracil results in decreased expression of CFLAR protein] which results in increased susceptibility to TNFSF10 protein (PMID 20876774)
- IFNA1 protein promotes the reaction [Fluorouracil results in decreased expression of CFLAR mRNA] (PMID 17045692)
- CHEK1 protein affects the susceptibility to Fluorouracil (PMID 18698031)
- [CHEK1 protein co-treated with TP53 protein] affects the susceptibility to Fluorouracil (PMID 18698031)
- Fluorouracil results in increased phosphorylation of and results in increased activity of CHEK1 protein (PMID 21613406, 22194930)
- TP53 protein affects the reaction [CHEK1 protein affects the susceptibility to Fluorouracil] (PMID 18698031)
- TP53 protein affects the reaction [Fluorouracil results in decreased expression of CHEK1 mRNA] (PMID 15016801)
- TP53 protein inhibits the reaction [Fluorouracil results in increased expression of CHEK1 protein] (PMID 15016801)
- Fluorouracil results in increased phosphorylation of and results in increased activity of CHEK2 protein (PMID 21613406)
- TP53 protein affects the reaction [Fluorouracil results in decreased expression of CHRNA4 mRNA] (PMID 15016801)
- CHST7 protein affects the susceptibility to Fluorouracil (PMID 16217747)
- CIAO1 protein affects the susceptibility to Fluorouracil (PMID 15548681)
- CITED2 protein affects the susceptibility to Fluorouracil (PMID 15548681)
- CKB protein affects the susceptibility to Fluorouracil (PMID 16217747)
- CLCN3 protein affects the susceptibility to Fluorouracil (PMID 16217747)
- Resveratrol inhibits the reaction [Fluorouracil results in decreased expression of CLDN2 protein] (PMID 26310874)
- CLDN4 protein affects the susceptibility to Fluorouracil (PMID 15352031)
- CLEC11A protein affects the susceptibility to Fluorouracil (PMID 15352031)
- CLIC1 protein affects the susceptibility to Fluorouracil (PMID 16217747)
- CLTC protein affects the susceptibility to [Fluorouracil co-treated with Irinotecan analog] (PMID 18927307)
- TP53 protein affects the reaction [Fluorouracil results in decreased expression of CLTC mRNA] (PMID 15016801)
